One subsystem of Published model iRS1563, a genome-scale metabolic model of Zea mays: 31 reactions and 79 genes.
The model file names no subsystems; reactions are grouped by the subsystem or pathway that their identifiers have in BiGG, VMH, KEGG or MetaCyc, so a group may be only a fragment of its pathway.

1. Geranylgeranyl-diphosphate:geranylgeranyl-diphosphate geranylgeranyltransferase
   2 Geranylgeranyl diphosphate ⇌ Diphosphate + Prephytoene diphosphate  (cytoplasm)
   Genes: LOC100285552

2. prephytoene diphosphate:geranylgeranyl-diphosphate geranylgeranyltransferase
   Prephytoene diphosphate ⇌ Diphosphate + Phytoene  (cytoplasm)
   Genes: LOC100274307

3. rxn11619
   Phytoene → Hydrogen + Phytofluene  (cytoplasm)

4. rxn11620
   Phytofluene ⇌ zeta-Carotene  (cytoplasm)
   Genes: aos2

5. zeta-Carotene, hydrogen-donor:oxygen oxidoreductase
   zeta-Carotene → Hydrogen + Neurosporene  (cytoplasm)

6. Neurosporene, hydrogen-donor:oxygen oxidoreductase
   Oxygen + Hydrogen-donor + Neurosporene → 2 H2O + Hydrogen-acceptor + Lycopene  (cytoplasm)
   Genes: LOC100272767

7. rxn03646
   Lycopene ⇌ gamma-Carotene  (cytoplasm)
   Genes: LOC100191152

8. rxn11574
   gamma-Carotene → beta-Carotene  (cytoplasm)
   Genes: (LOC542261 and LOC100272913 and LOC100272913 and LOC100272913) or LOC542261

9. rxn07389
   beta-Carotene → beta-Cryptoxanthin  (cytoplasm)

10. rxn07390
   beta-Cryptoxanthin → Zeaxanthin  (cytoplasm)

11. rxn04772
   Lycopene → delta-Carotene  (cytoplasm)
   Genes: GRMZM2G075124 or LOC100191980 or (LOC100279288 and LOC100279288) or LOC103625941 or LOC103635022 or LOC100192864 or LOC542703 or GRMZM2G138676 or LOC103625941 or LOC100273840 or LOC103626458 or (LOC100191498 and LOC103653932) or (LOC100191610 and LOC103639636) or LOC103644148 or LOC542225 or LOC100191972 or LOC100381527 or LOC100273840 or LOC100381954 or (LOC100274061 and LOC103635432 and GRMZM2G147360) or LOC100381527 or LOC100280693 or LOC542346 or LOC542526 or LOC542526 or LOC542526 or LOC542703 or LOC100383522 or LOC100191610 or LOC100286149 or LOC100381827 or LOC103635432 or LOC100285265 or LOC100191972 or LOC100381337 or LOC542224 or LOC100281258 or GRMZM2G028926 or LOC100384596 or LOC100384596 or LOC100285074 or LOC100283967 or LOC606407 or LOC103638577 or LOC100282499 or LOC103647175 or LOC100285265 or LOC100281277 or gpm300 or LOC100191972

12. rxn04771
   delta-Carotene → alpha-Carotene  (cytoplasm)
   Genes: LOC100284704 and LOC100280755

13. rxn07361
   alpha-Carotene → Zeinoxanthin  (cytoplasm)
   Genes: LOC100272738

14. rxn07362
   Zeinoxanthin → Lutein  (cytoplasm)
   Genes: GRMZM2G120750

15. alpha-carotene,hydrogen-donor:oxygen oxidoreductase (3'-hydroxylating)
   alpha-Carotene → alpha-Cryptoxanthin  (cytoplasm)
   Genes: (LOC100383438 and LOC103641531) or LOC100279491

16. alpha-cryptoxanthin,NADH:oxygen 3-oxidoreductase
   alpha-Cryptoxanthin → Lutein  (cytoplasm)
   Genes: LOC100284200

17. rxn07631
   delta-Carotene → epsilon-Carotene  (cytoplasm)
   Genes: LOC100191764

18. rxn11625
   Neurosporene → beta-Zeacarotene  (cytoplasm)
   Genes: LOC100193482 or LOC100193482

19. rxn07646
   beta-Zeacarotene → 7,8-Dihydro-beta-carotene  (cytoplasm)
   Genes: LOC100282748

20. Geranylgeranyl-diphosphate:geranylgeranyl-diphosphate geranylgeranyltransferase
   2 Geranylgeranyl diphosphate ⇌ Diphosphate + Prephytoene diphosphate  (plastid)
   Genes: LOC100284244 or GRMZM2G018724

21. xanthoxin:NAD+ oxidoreductase
   NAD+ + Xanthoxin ⇌ NADH + H+ + Abscisic aldehyde  (cytoplasm)
   Genes: LOC100284975

22. abscisate,NADPH:oxygen oxidoreductase (8'-hydroxylating)
   NADPH + Oxygen + H+ + Abscisate ⇌ H2O + NADP+ + 8'-Hydroxyabscisate  (cytoplasm)

23. rxn07385
   (2'S)-Deoxymyxol 2'-(2,4-di-O-methyl-alpha-L-fucoside) → (3R,2'S)-Myxol 2'-(2,4-di-O-methyl-alpha-L-fucoside)  (cytoplasm)
   Genes: GRMZM2G002603

24. rxn07387
   (2'S)-Deoxymyxol 2'-alpha-L-fucoside → (3R,2'S)-Myxol 2'-alpha-L-fucoside  (cytoplasm)
   Genes: LOC100383209 or dhar2

25. rxn07392
   Echinenone → 3'-Hydroxyechinenone  (cytoplasm)
   Genes: LOC103638679 and LOC100193737 and LOC100192807

26. rxn07400
   3'-Hydroxyechinenone → Adonixanthin  (cytoplasm)
   Genes: LOC100192496

27. 3-hydroxyechinenone,NADH:oxygen 3'-oxidoreductase
   3'-Hydroxyechinenone → Adonixanthin  (cytoplasm)
   Genes: LOC100283632

28. echinenone,NADH:oxygen 3-oxidoreductase
   Echinenone → 3'-Hydroxyechinenone  (cytoplasm)
   Genes: GRMZM2G062029 or (GRMZM2G062029 and GRMZM2G062029)

29. rxn07399
   Canthaxanthin → Phoenicoxanthin  (cytoplasm)
   Genes: LOC100284402 or LOC100284402

30. rxn07403
   Phoenicoxanthin → Astaxanthin  (cytoplasm)
   Genes: LOC100285661 or LOC100285661 or LOC100382424 or LOC100282107 or LOC100382424 or LOC103652794 or LOC100502333

31. R08990
   5-Deoxystrigol ⇌ Strigol  (cytoplasm)
   Genes: LOC103630432

Genes: LOC100285552, LOC100284244, GRMZM2G018724, LOC542261, LOC100272913, aos2, LOC100272767, LOC100193482, LOC100191152, LOC100284975, LOC100284704, LOC100280755, GRMZM2G075124, LOC100191980, LOC100279288, LOC103625941, LOC103635022, LOC100192864, LOC542703, GRMZM2G138676, LOC100273840, LOC103626458, LOC100191498, LOC103653932, LOC100191610, LOC103639636, LOC103644148, LOC542225, LOC100191972, LOC100381527, LOC100381954, LOC100274061, LOC103635432, GRMZM2G147360, LOC100280693, LOC542346, LOC542526, LOC100383522, LOC100286149, LOC100381827, LOC100285265, LOC100381337, LOC542224, LOC100281258, GRMZM2G028926, LOC100384596, LOC100285074, LOC100283967, LOC606407, LOC103638577, LOC100282499, LOC103647175, LOC100281277, gpm300, LOC100274307, LOC100272738, GRMZM2G120750, GRMZM2G002603, LOC100383209, dhar2, LOC103638679, LOC100193737, LOC100192807, GRMZM2G062029, LOC100284402, LOC100192496, LOC100283632, LOC100285661, LOC100382424, LOC100282107, LOC103652794, LOC100502333, LOC100191764, LOC100383438, LOC103641531, LOC100279491, LOC100284200, LOC100282748, LOC103630432

Subsystem: Carotenoid biosynthesis